Relations of Homo sapiens GBA1LP in Comparative Toxicogenomics Database, through Pathway Commons
Pathway Commons computed the links between genes from records about chemicals. Many just mean that two genes share a chemical or a treatment in the cited papers.

GBA1LP has its expression controlled by NOG [PMID 27188386].
GBA1LP is affected by aflatoxin B1 [PMID 27153756]; benzo[a]pyrene [PMID 27901495]; dorsomorphin [PMID 27188386]; hydroquinone [PMID 31256213]; methyl methanesulfonate [PMID 23649840]; phenylmercury acetate [PMID 26272509, 27188386]; tamoxifen [PMID 14699072]; valproic acid [PMID 23179753, 28001369].